Regulon: SutR regulon
Organism: Mycobacterium flavescens PYR-GCK
Source: RegPrecise 3
Regulator type: Transcription factor
Regulation mode: repressor
Size: 2 genes in 1 operons
Method: comparative genomics reconstruction; positions are relative to the first gene's start codon
Biological process: Sulfur metabolism
Effector: Sulfate
Regulator family: ArsR
Regulator locus tag: Mflv_1120
Regulog: SutR - Mycobacteriaceae

Regulated operons:
- sutR-sufP. Site: ATTGCGCAATCGTTCAAT at -41 (score 6). Genes: sutR (Mflv_1120): Predicted sulfate transport transcriptional regulator SutR, ArsR family; sufP (Mflv_1119): Predicted sulfate permease.
